# Mnk2 (MAPK interacting serine/threonine kinase 2)

Organism: Homo sapiens
Source: Phospho.ELM

Substrates and sites (1):
- EIF4E (eukaryotic translation initiation factor 4E): S209 SHADTATKSGSTTKNRFVV; PMID 11463832
